A drug

## Properties
* Formula: C19H19N3O2S
* Exact mass: 353.1198
* Mol weight: 353.44

## Efficacy
* Dementia therapeutic agent

The drug described above: Intepirdine (USAN/INN)
KEGG drug D10942

## Comment
* Treatment of Alzheimer's disease

## Cross-references
* CAS: 607742-69-8
* PubChem: 342581796
